Purine-Bases (cpd27995) in ModelSEED biochemistry

formula R, charge 0; SMILES *

Synonyms: a purine base; purine base

MetaCyc Purine-Bases

Formed in:
- Phosphate + Purine-Ribonucleosides <=> H+ + Ribose 1-phosphate + Purine-Bases (rxn20597, EC 2.4.2.1)
- H2O + Purine-Ribonucleosides <=> H+ + Purine-Bases + RIBOSE (rxn20636, EC 3.2.2.1)
- Arsenate + Purine-Ribonucleosides <=> H+ + Purine-Bases + ribose-1-arsenate (rxn24218, EC 2.4.2.1)
- H2O + Purine-Ribonucleosides <=> H+ + D-Ribose + Purine-Bases (rxn40808, EC 3.2.2.1)
- Phosphate + Deoxynucleoside <=> H+ + deoxyribose-1-phosphate + Purine-Bases (rxn41819, EC 2.4.2.1)
- Arsenate + Purine-Ribonucleosides <=> Purine-Bases (rxn47387)
- H2O + Deoxynucleoside <=> H+ + Thyminose + Purine-Bases (rxn58702)